Ligand: CEACAM6
Organism: Homo sapiens
Protein name: Cell adhesion molecule CEACAM6

Receptors in cell-cell communication lists:
- CEACAM8 (Cell adhesion molecule CEACAM8): listed by CellPhoneDB (via LIANA), Cellinker (via LIANA), ConnectomeDB2025, ICELLNET v2, LRdb, NicheNet v2, connectomeDB2020; Cell adhesion; plasma membrane ligand; PMID 35922511, 11590190
- CEACAM1 (Cell adhesion molecule CEACAM1): listed by CellPhoneDB (via LIANA), Cellinker (via LIANA), ConnectomeDB2025, LIANA consensus, LRdb, NicheNet v2; PMID 35141051, 21982860
- CEACAM6 (Cell adhesion molecule CEACAM6): listed by CellChatDB v2, CellPhoneDB v5, ConnectomeDB2025, ICELLNET v2; CEACAM signalling; cell-cell contact; Adhesion by CEAM; adhesion-adhesion; Cell adhesion; PMID 11590190, 35922511
- CEACAM5 (Cell adhesion molecule CEACAM5): listed by CellPhoneDB (via LIANA), Cellinker (via LIANA), NicheNet v2
- EGFR (Epidermal growth factor receptor): listed by CellTalkDB, LIANA consensus, NicheNet v2; PMID 28892050
- STAB1 (Stabilin-1): listed by Cellinker (via LIANA), NicheNet v2
- CEACAM7 (Cell adhesion molecule CEACAM7): listed by NicheNet v2
- ITGA1 (Integrin alpha-1): listed by NicheNet v2
- SELE (E-selectin): listed by ConnectomeDB2025; PMID 1378450
- UXS1 (UDP-glucuronic acid decarboxylase 1): listed by NicheNet v2